Caption: Scheme of biosynthetic origins of secondary metabolites detected in bioreactor cultures of A. terreus ATCC 20542 based on the previously published works. The underlined names of molecules indicate the metabolites that were encountered in the course of the study. For clarity, some metabolic intermediates are not included in the scheme. Malonyl-CoA is presented as the precursor of polyketide-type compounds (a), (b), (d), and (f), while 4-hydroxyphenylpyruvic acid fuels the formation of butyrolactone I (c) and aspulvinone E (e). a 3α-Hydroxy-3,5-dihydromonacolin L acid and mevinolinic acid originate from the common metabolic pathway (Barriuso et al. ; Kennedy et al. ). It is proposed here that 4a,5-dihydromevinolinic acid may be formed via hydroxylation of 4a,5-dihydromonacolin L acid and subsequent esterification with methylbutyrate (reactions marked by question marks). f Eight of out 15 identified molecules have their origin in the common octaketide pathway (Chen et al. ; Nielsen et al. ). It is suggested here that (+)-erdin (Raistrick and Smith ) and demethylasterric acid (Natori and Nishikawa ) are the results of hydrolysis of ester bonds in (+)-geodin and asterric acid, respectively. Desmethylsulochrin is a precursor of sulochrin, but its presence can also be attributed to ester bond hydrolysis in sulochrin (not shown). The activity of biosynthetic pathways of (b) dihydroisoflavipucine (Gressler et al. ), (c) butyrolactone I (Guo et al. ), (d) terrein (Zaehle et al. ), and (e) aspulvinone E (Guo et al. ) have also been observed in the experiment
Paper: Induction of secondary metabolism of Aspergillus terreus ATCC 20542 in the batch bioreactor cultures. Tomasz Boruta, et al. Appl Microbiol Biotechnol. 2016;100:3009-3022. PMC4786612, F6
Pathway figure: Scheme of biosynthetic origins of secondary metabolites detected in bioreactor cultures of A
